Automatic matches of the figure's words to Homo sapiens gene names (unchecked): NR1H4, NR0B2, MAPK3, MAPK1, FOS, FOSB, FOSL1, FOSL2, CDC25C, IL6, MMP7

Caption: GW4064 affects the development of ESCC by activating FXR. Inhibition, Induction, P indicate Phosphorylation.
Paper: Activation of FXR Suppresses Esophageal Squamous Cell Carcinoma Through Antagonizing ERK1/2 Signaling Pathway. Qingqing Feng, et al. Cancer Manag Res. 2021;13:5907-5918. PMC8335319, F8
Pathway figure: Activation of FXR Suppresses Esophageal Squamous Cell Carcinoma Through Antagonizing ERK1/2 Signaling Pathway
